Pathway figure: Ingenuity pathway analysis of the significantly altered miRNA found in the follicular fluid showing that 12 of these miRNA were related to the genes involved in the Inflammatory disease pathway
Paper: Expression of microRNA in follicular fluid in women with and without PCOS. Alexandra E. Butler, et al. Sci Rep. 2019;9:16306. PMC6841741, F3
Candidate Homo sapiens genes, from OCR of the figure and alias matching: GPR135, MIR367, OIP5-AS1, GPR180, NUCLEOLIN, TNF, LMNA, PSPN, MAP2K4, CSF2, JUN, HPS4, EDDM3B, MIR650, GPR75, MAF

Caption: Ingenuity pathway analysis of the significantly altered miRNA found in the follicular fluid showing that 12 of these miRNA were related to the genes involved in the Inflammatory disease pathway. Strongly upregulated and downregulated miRNA are represented with dark red and green color and vice versa.
